Pathway figure: Phagosome maturation pathway, (B) RIP1 and ECSIT signaling pathway, (C) arachidonic acid metabolism pathway, and (D) cytotoxic T cells signaling pathway using CD226 and PVR axis
Paper: SARS-CoV-2 Proteins Exploit Host’s Genetic and Epigenetic Mediators for the Annexation of Key Host Signaling Pathways. Md. Abdullah-Al-Kamran Khan, et al. Front Mol Biosci. 2020;7:598583. PMC7872968, Figure 7
Candidate Homo sapiens genes, from OCR of the figure and alias matching: TNF, TRAF2, FADD, EEA1, IRF9, ECSIT, TRAF6, TAB2, TAB1, PVR

Caption: (A) Phagosome maturation pathway, (B) RIP1 and ECSIT signaling pathway, (C) arachidonic acid metabolism pathway, and (D) cytotoxic T cells signaling pathway using CD226 and PVR axis. Color codes are as in .
